1-O-galloyl-beta-D-glucose:1-O-galloyl-beta-D-glucose O-galloyltransferase
KEGG reaction R00049

Equation:
2 1-O-Galloyl-beta-D-glucose <=> D-Glucose + 1-O,6-O-Digalloyl-beta-D-glucose

Compounds:
  D-Glucose (C00031, C6H12O6)
  1-O-Galloyl-beta-D-glucose (C01158, C13H16O10)
  1-O,6-O-Digalloyl-beta-D-glucose (C04101, C20H20O14)

Substrate-product pairs:
  1-O-Galloyl-beta-D-glucose / 1-O,6-O-Digalloyl-beta-D-glucose (RC00041)
  D-Glucose / 1-O-Galloyl-beta-D-glucose (RC00055)

Enzymes:
  beta-glucogallin O-galloyltransferase (EC 2.3.1.90)

Cross-references:
  RHEA: 11419
